Class: nuclear hormone receptor

Members:
Hepatocyte nuclear factor-4-α: HNF4A (hepatocyte nuclear factor 4 alpha)
Hepatocyte nuclear factor-4-γ: HNF4G (hepatocyte nuclear factor 4 gamma)

Target family: 2A. Hepatocyte nuclear factor-4 receptors